Curated chemical-gene interactions, Comparative Toxicogenomics Database
Organism: Danio rerio

The compound results in increased expression of mRNA:
- slc5a5, tg (PMID 21800831)
- cga (PMID 24747804)
- tshba (PMID 22571824)

Effects on cell and tissue processes:
- [the compound results in increased negative regulation of thyroid hormone generation] which results in increased expression of TG mRNA, in Thyroid Gland (PMID 30157258)

Compound: potassium perchlorate (MeSH C009006)
